iCHOv1_DG44: Glycine and Serine Metabolism
Organism: Cricetulus griseus
6 reactions and 8 genes.
The model file names no subsystems; reactions are grouped by the subsystem or pathway that their identifiers have in BiGG, VMH, KEGG or MetaCyc, so a group may be only a fragment of its pathway.

1. Glycine cleavage system  mitochondrial, EC 1.4.4.2, 1.8.1.4, 2.1.2.10
   Glycine + Nicotinamide adenine dinucleotide + 5,6,7,8-Tetrahydrofolate <-> CO2 + 5,10-Methylenetetrahydrofolate + Nicotinamide adenine dinucleotide - reduced + Ammonium  (mitochondria)
   Genes: (Amt and Dld and Gcsh) or (Amt and LOC100774281 and Gcsh)

2. Phosphoglycerate dehydrogenase, EC 1.1.1.95
   3-Phospho-D-glycerate + Nicotinamide adenine dinucleotide -> 3-Phosphohydroxypyruvate + H+ + Nicotinamide adenine dinucleotide - reduced  (cytosol)
   Genes: Phgdh

3. Phosphoserine transaminase, EC 2.6.1.52
   3-Phosphohydroxypyruvate + L-Glutamate -> 2-Oxoglutarate + O-Phospho-L-serine  (cytosol)
   Genes: Psat1

4. Phosphoserine phosphatase (L-serine), EC 3.1.3.3
   H2O + O-Phospho-L-serine -> Phosphate + L-Serine  (cytosol)
   Genes: Psph

5. Glycine hydroxymethyltransferase, reversible, EC 2.1.2.1
   L-Serine + 5,6,7,8-Tetrahydrofolate <-> Glycine + H2O + 5,10-Methylenetetrahydrofolate  (cytosol)
   Genes: Shmt1

6. L-threonine dehydrogenase, EC 1.1.1.103
   Nicotinamide adenine dinucleotide + L-Threonine -> L-2-Amino-3-oxobutanoate + H+ + Nicotinamide adenine dinucleotide - reduced  (cytosol)

Genes: Amt, Dld, Gcsh, LOC100774281, Shmt1, Phgdh, Psat1, Psph